Pathway figure: Proposed biosynthetic pathway for brassinolide and endogenous levels of BRs in wild-type and det2 Arabidopsis seedlings
Paper: An Early C-22 Oxidation Branch in the Brassinosteroid Biosynthetic Pathway. Shozo Fujioka, et al. Plant Physiol. 2002 Oct;130(2):930-939. PMC166619, F6

Caption: Proposed biosynthetic pathway for brassinolide and endogenous levels of BRs in wild-type and det2 Arabidopsis seedlings. The endogenous levels are shown under the names of each compound (ng g−1 fresh weight). nd, Not detected (below detection limit).
